NAK family
Class: enzyme

Members:
- AP2 associated kinase 1: AAK1 (AP2 associated kinase 1)
- serine/threonine kinase 16: STK16 (serine/threonine kinase 16)